Biosynthesis of secondary metabolites (KEGG pathway; reactions matched in BKMS-react) (part 3 of 17)

- aromatic 2-oxoacid reductase (EC 1.1.1.110); (R)-4-hydroxyphenyllactate dehydrogenase (EC 1.1.1.222); hydroxyphenylpyruvate reductase (EC 1.1.1.237) [Escherichia coli K-12 hcxB]; D-2-hydroxyacid dehydrogenase (NAD+) (EC 1.1.1.345); malate dehydrogenase (EC 1.1.1.37) [Homo sapiens MDH1, MDH2, PHGDH; Mus musculus Mdh1, Mdh2; Saccharomyces cerevisiae S288C MDH2, MDH1, MDH3; Escherichia coli K-12 mdh; Arabidopsis thaliana MDH1, MDH2, MDH3, At1g53240, At3g15020, At3g47520, PMDH1, PMDH2; Bacillus subtilis subsp. subtilis str. 168 mdh]; diiodophenylpyruvate reductase (EC 1.1.1.96): (R)-3-(4-hydroxyphenyl)lactate + NAD+ = 3-(4-hydroxyphenyl)pyruvate + NADH + H+
   note: NADP+ (see R03339); natural substrates
   ids: KEGG R03337; MetaCyc 1.1.1.222-RXN_WOP,HYDROXYPHENYLPYRUVATE-REDUCTASE-RXN; SABIO-RK 3145; BRENDA BR29263_WOP,BS186997
- isopiperitenol dehydrogenase (EC 1.1.1.223): (-)-trans-isopiperitenol + NAD+ = (-)-isopiperitenone + NADH + H+
   note: natural substrates
   ids: KEGG R03261; MetaCyc ISOPIPERITENOL-DEHYDROGENASE-RXN; BRENDA BR29264
- 6-endo-hydroxycineole dehydrogenase (EC 1.1.1.241): 6-endo-hydroxycineole + NAD+ = 6-oxocineole + NADH + H+
   note: natural substrates
   ids: KEGG R02994; MetaCyc 6-ENDO-HYDROXYCINEOLE-DEHYDROGENASE-RXN; BRENDA BR29278
- no enzyme assigned; carveol dehydrogenase (EC 1.1.1.243); 2-alkenal reductase (NADP+) (EC 1.3.1.102): (-)-trans-carveol + NADP+ = (-)-carvone + NADPH + H+
   note: natural substrates
   ids: KEGG R03114; MetaCyc CARVEOL-DEHYDROGENASE-RXN; SABIO-RK 2951; BRENDA BR29279
- shikimate dehydrogenase (NADP+) (EC 1.1.1.25) [Saccharomyces cerevisiae S288C ARO1; Escherichia coli K-12 aroE; Arabidopsis thaliana EMB3004; Bacillus subtilis subsp. subtilis str. 168 aroE]; quinate/shikimate dehydrogenase [NAD(P)+] (EC 1.1.1.282) [Escherichia coli K-12 ydiB]: shikimate + NADP+ = 3-dehydroshikimate + NADPH + H+
   note: 3-Dehydroshikimate was formerly called "5-Dehydroshikimate" on old nomenclature system of numbering; natural substrates
   ids: KEGG R02413; MetaCyc RXN-11174,SHIKIMATE-5-DEHYDROGENASE-RXN; SABIO-RK 2351; BRENDA BR29283
- 1-deoxy-D-xylulose-5-phosphate reductoisomerase (EC 1.1.1.267) [Escherichia coli K-12 dxr; Arabidopsis thaliana DXR; Bacillus subtilis subsp. subtilis str. 168 dxr]: 2-C-Methyl-D-erythritol 4-phosphate + NADP+ <=> 1-Deoxy-D-xylulose 5-phosphate + NADPH + H+
   note: natural substrates
   ids: KEGG R05688; MetaCyc DXPREDISOM-RXN; SABIO-RK 5284; BRENDA BR29286
- L-lactate dehydrogenase (EC 1.1.1.27) [Homo sapiens LDHAL6A, LDHAL6B, LDHA, LDHB, LDHC; Mus musculus Ldha, Ldhb, Ldhc; Bacillus subtilis subsp. subtilis str. 168 ldh]; D-lactate dehydrogenase (EC 1.1.1.28) [Escherichia coli K-12 ldhA]; L-2-hydroxycarboxylate dehydrogenase (NAD+) (EC 1.1.1.337); malate dehydrogenase (EC 1.1.1.37) [Homo sapiens MDH1, MDH2, PHGDH; Mus musculus Mdh1, Mdh2; Saccharomyces cerevisiae S288C MDH2, MDH1, MDH3; Escherichia coli K-12 mdh; Arabidopsis thaliana MDH1, MDH2, MDH3, At1g53240, At3g15020, At3g47520, PMDH1, PMDH2; Bacillus subtilis subsp. subtilis str. 168 mdh]; L-2-hydroxycarboxylate dehydrogenase [NAD(P)+] (EC 1.1.1.375); malate dehydrogenase (oxaloacetate-decarboxylating) (EC 1.1.1.38) [Homo sapiens ME2; Mus musculus Me2; Saccharomyces cerevisiae S288C MAE1; Escherichia coli K-12 maeA; Bacillus subtilis subsp. subtilis str. 168 mleA, maeA, malS]: (S)-lactate + NAD+ = pyruvate + NADH + H+
   note: natural substrates
   ids: KEGG R00703; MetaCyc L-LACTATE-DEHYDROGENASE-RXN; SABIO-RK 61; BRENDA BR29287
- hydroxyphenylpyruvate reductase (EC 1.1.1.237) [Escherichia coli K-12 hcxB]; glyoxylate reductase (EC 1.1.1.26) [Saccharomyces cerevisiae S288C GOR1]; L-lactate dehydrogenase (EC 1.1.1.27) [Homo sapiens LDHAL6A, LDHAL6B, LDHA, LDHB, LDHC; Mus musculus Ldha, Ldhb, Ldhc; Bacillus subtilis subsp. subtilis str. 168 ldh]; D-lactate dehydrogenase (EC 1.1.1.28) [Escherichia coli K-12 ldhA]; glycerate dehydrogenase (EC 1.1.1.29) [Arabidopsis thaliana HPR]; L-serine 3-dehydrogenase (NAD+) (EC 1.1.1.387); 2-hydroxy-3-oxopropionate reductase (EC 1.1.1.60) [Escherichia coli K-12 garR, glxR]; glyoxylate reductase (NADP+) (EC 1.1.1.79) [Homo sapiens GRHPR; Mus musculus Grhpr; Saccharomyces cerevisiae S288C GOR1; Escherichia coli K-12 ghrA, ghrB; Arabidopsis thaliana GLYR1, GLYR2, HPR2, HPR3]; hydroxypyruvate reductase (EC 1.1.1.81) [Homo sapiens GRHPR; Mus musculus Grhpr; Saccharomyces cerevisiae S288C GOR1; Escherichia coli K-12 ghrA, ghrB; Arabidopsis thaliana HPR2, HPR3]; oxaloglycolate reductase (decarboxylating) (EC 1.1.1.92): D-glycerate + NAD+ = hydroxypyruvate + NADH + H+
   note: NADP+ (see R01392); natural substrates
   ids: KEGG R01388; MetaCyc GLYCERATE-DEHYDROGENASE-RXN,HYDROXYPYRUVATE-REDUCTASE-RXN_WOP; SABIO-RK 426,9902; BRENDA BR29292,BS188418_WOP
- hydroxymethylglutaryl-CoA reductase (NADPH) (EC 1.1.1.34) [Homo sapiens HMGCR; Mus musculus Hmgcr; Saccharomyces cerevisiae S288C HMG1, HMG2; Arabidopsis thaliana HMG1, HMG2]; hydroxymethylglutaryl-CoA reductase (EC 1.1.1.88); hydroxymethylglutaryl-CoA reductase [NAD(P)H] (EC 1.1.1.B38): (R)-mevalonate + CoA + 2 NADP+ = (S)-3-hydroxy-3-methylglutaryl-CoA + 2 NADPH + 2 H+
   note: natural substrates
   ids: KEGG R02082; MetaCyc 1.1.1.34-RXN; SABIO-RK 2092; BRENDA BR29297,BR50597,BS188050,BS451044
- L-lactate dehydrogenase (EC 1.1.1.27) [Homo sapiens LDHAL6A, LDHAL6B, LDHA, LDHB, LDHC; Mus musculus Ldha, Ldhb, Ldhc; Bacillus subtilis subsp. subtilis str. 168 ldh]; D-lactate dehydrogenase (EC 1.1.1.28) [Escherichia coli K-12 ldhA]; malate dehydrogenase [NAD(P)+] (EC 1.1.1.299); L-2-hydroxycarboxylate dehydrogenase (NAD+) (EC 1.1.1.337); malate dehydrogenase (EC 1.1.1.37) [Homo sapiens MDH1, MDH2, PHGDH; Mus musculus Mdh1, Mdh2; Saccharomyces cerevisiae S288C MDH2, MDH1, MDH3; Escherichia coli K-12 mdh; Arabidopsis thaliana MDH1, MDH2, MDH3, At1g53240, At3g15020, At3g47520, PMDH1, PMDH2; Bacillus subtilis subsp. subtilis str. 168 mdh]; L-2-hydroxycarboxylate dehydrogenase [NAD(P)+] (EC 1.1.1.375); malate dehydrogenase (oxaloacetate-decarboxylating) (EC 1.1.1.38) [Homo sapiens ME2; Mus musculus Me2; Saccharomyces cerevisiae S288C MAE1; Escherichia coli K-12 maeA; Bacillus subtilis subsp. subtilis str. 168 mleA, maeA, malS]; hydroxypyruvate reductase (EC 1.1.1.81) [Homo sapiens GRHPR; Mus musculus Grhpr; Saccharomyces cerevisiae S288C GOR1; Escherichia coli K-12 ghrA, ghrB; Arabidopsis thaliana HPR2, HPR3]; malate dehydrogenase (NADP+) (EC 1.1.1.82) [Arabidopsis thaliana At5g58330]; 3-isopropylmalate dehydrogenase (EC 1.1.1.85) [Saccharomyces cerevisiae S288C LEU2; Escherichia coli K-12 leuB; Arabidopsis thaliana IMDH1, IMDH2, IMDH3; Bacillus subtilis subsp. subtilis str. 168 leuB]; phosphoglycerate dehydrogenase (EC 1.1.1.95) [Homo sapiens PHGDH; Mus musculus Phgdh; Saccharomyces cerevisiae S288C SER33, SER3; Escherichia coli K-12 serA; Arabidopsis thaliana PGDH1, PGDH2, PGDH3; Bacillus subtilis subsp. subtilis str. 168 serA]; diiodophenylpyruvate reductase (EC 1.1.1.96): (S)-malate + NAD+ = oxaloacetate + NADH + H+
   note: natural substrates
   ids: KEGG R00342; MetaCyc MALATE-DEH-RXN,RXN-10813_WOP; SABIO-RK 113; BRENDA BR29300,BS188027
- phosphogluconate dehydrogenase [NAD(P)+-dependent, decarboxylating] (EC 1.1.1.351); phosphogluconate dehydrogenase (NADP+-dependent, decarboxylating) (EC 1.1.1.44) [Homo sapiens PGD; Mus musculus Pgd; Saccharomyces cerevisiae S288C GND1, GND2; Escherichia coli K-12 gnd; Arabidopsis thaliana PGD1, PGD2, PGD3; Bacillus subtilis subsp. subtilis str. 168 gndA]: 6-phospho-D-gluconate + NADP+ = D-ribulose 5-phosphate + CO2 + NADPH + H+
   note: NAD+ (see R10221); natural substrates
   ids: KEGG R01528; MetaCyc 6PGLUCONDEHYDROG-RXN,RXN-9952; SABIO-RK 108; BRENDA BR29307
-  (EC 1.1.1); gluconate 2-dehydrogenase (EC 1.1.1.215) [Escherichia coli K-12 ghrB; Bacillus subtilis subsp. subtilis str. 168 yvcT]; hydroxyphenylpyruvate reductase (EC 1.1.1.237) [Escherichia coli K-12 hcxB]; glyoxylate reductase (EC 1.1.1.26) [Saccharomyces cerevisiae S288C GOR1]; L-lactate dehydrogenase (EC 1.1.1.27) [Homo sapiens LDHAL6A, LDHAL6B, LDHA, LDHB, LDHC; Mus musculus Ldha, Ldhb, Ldhc; Bacillus subtilis subsp. subtilis str. 168 ldh]; glycerate dehydrogenase (EC 1.1.1.29) [Arabidopsis thaliana HPR]; 2-hydroxy-3-oxopropionate reductase (EC 1.1.1.60) [Escherichia coli K-12 garR, glxR]; glyoxylate reductase (NADP+) (EC 1.1.1.79) [Homo sapiens GRHPR; Mus musculus Grhpr; Saccharomyces cerevisiae S288C GOR1; Escherichia coli K-12 ghrA, ghrB; Arabidopsis thaliana GLYR1, GLYR2, HPR2, HPR3]; hydroxypyruvate reductase (EC 1.1.1.81) [Homo sapiens GRHPR; Mus musculus Grhpr; Saccharomyces cerevisiae S288C GOR1; Escherichia coli K-12 ghrA, ghrB; Arabidopsis thaliana HPR2, HPR3]; ketol-acid reductoisomerase (NADP+) (EC 1.1.1.86) [Saccharomyces cerevisiae S288C ILV5; Escherichia coli K-12 ilvC; Arabidopsis thaliana At3g58610; Bacillus subtilis subsp. subtilis str. 168 ilvC]; oxaloglycolate reductase (decarboxylating) (EC 1.1.1.92): D-glycerate + NADP+ = hydroxypyruvate + NADPH + H+
   note: NAD+ (see R01388); natural substrates
   ids: KEGG R01392; MetaCyc HYDROXYPYRUVATE-REDUCTASE-RXN,RXN0-300; SABIO-RK 427; BRENDA BR29341,BS187804
- hydroxymethylglutaryl-CoA reductase (NADPH) (EC 1.1.1.34) [Homo sapiens HMGCR; Mus musculus Hmgcr; Saccharomyces cerevisiae S288C HMG1, HMG2; Arabidopsis thaliana HMG1, HMG2]; hydroxymethylglutaryl-CoA reductase (EC 1.1.1.88); hydroxymethylglutaryl-CoA reductase [NAD(P)H] (EC 1.1.1.B38): (R)-mevalonate + CoA + 2 NAD+ = 3-hydroxy-3-methylglutaryl-CoA + 2 NADH + 2 H+
   note: natural substrates
   ids: KEGG R02081; MetaCyc HYDROXYMETHYLGLUTARYL-COA-REDUCTASE-RXN; SABIO-RK 6923; BRENDA BR29347,BR50597_WOP,BS188686
- phosphoglycerate dehydrogenase (EC 1.1.1.95) [Homo sapiens PHGDH; Mus musculus Phgdh; Saccharomyces cerevisiae S288C SER33, SER3; Escherichia coli K-12 serA; Arabidopsis thaliana PGDH1, PGDH2, PGDH3; Bacillus subtilis subsp. subtilis str. 168 serA]: 3-phospho-D-glycerate + NAD+ = 3-phosphooxypyruvate + NADH + H+
   note: natural substrates
   ids: KEGG R01513; MetaCyc PGLYCDEHYDROG-RXN; SABIO-RK 1684,8970; BRENDA BR29351,BS188712
- glycerol-3-phosphate oxidase (EC 1.1.3.21): sn-glycerol 3-phosphate + O2 = glycerone phosphate + H2O2
   note: natural substrates
   ids: KEGG R00846; MetaCyc GLYCEROL-3-PHOSPHATE-OXIDASE-RXN; SABIO-RK 1186; BRENDA BR29356
- L-aminoadipate-semialdehyde dehydrogenase (EC 1.2.1.31) [Homo sapiens ALDH7A1; Mus musculus Aldh7a1; Saccharomyces cerevisiae S288C LYS2]: (S)-2-amino-6-oxohexanoate + NADP+ + H2O = L-2-aminoadipate + NADPH + H+
   note: NAD+ (see R03102)   two-step reaction (see R02317+R11232); natural substrates
   ids: KEGG R03103; MetaCyc 1.2.1.31-RXN; SABIO-RK 2941; BRENDA BR29399,BS460135,BS460773
- aldehyde dehydrogenase (NAD+) (EC 1.2.1.3) [Homo sapiens ALDH1A1, ALDH1B1, ALDH3A2, ALDH3B2, ALDH7A1, ALDH9A1, ALDH2; Mus musculus Aldh1a1, Aldh1a7, Aldh1b1, Aldh3a2, Aldh3b2, Aldh3b3, Aldh7a1, Aldh9a1, Aldh2; Saccharomyces cerevisiae S288C ALD2, ALD3, HFD1; Arabidopsis thaliana ALDH22A1, ALDH2B4, ALDH2B7, ALDH2C4, ALDH3F1, ALDH3H1, ALDH3I1, ALDH7B4; Bacillus subtilis subsp. subtilis str. 168 ywdH, aldX, dhaS, aldY]; L-aminoadipate-semialdehyde dehydrogenase (EC 1.2.1.31) [Homo sapiens ALDH7A1; Mus musculus Aldh7a1; Saccharomyces cerevisiae S288C LYS2]; L-glutamate gamma-semialdehyde dehydrogenase (EC 1.2.1.88) [Homo sapiens ALDH4A1; Mus musculus Aldh4a1; Saccharomyces cerevisiae S288C PUT2; Escherichia coli K-12 putA; Arabidopsis thaliana ALDH12A1; Bacillus subtilis subsp. subtilis str. 168 putC, rocA]: (S)-2-amino-6-oxohexanoate + NAD+ + H2O = L-2-aminoadipate + NADH + H+
   note: NADP+ (see R03103)   two-step reaction (see R02317+R11231); natural substrates
   ids: KEGG R03102; MetaCyc 1.2.1.31-RXN_WOP,ALLYSINE-DEHYDROG-RXN; SABIO-RK 6517; BRENDA BR29399_WOP,BS396383,BS460135_WOP
- cinnamoyl-CoA reductase (EC 1.2.1.44) [Arabidopsis thaliana CCR1, CCR2]: cinnamaldehyde + CoA + NADP+ = cinnamoyl-CoA + NADPH + H+
   note: natural substrates
   ids: KEGG R02506; MetaCyc CINNAMOYL-COA-REDUCTASE-RXN; BRENDA BR29404
- coniferyl-aldehyde dehydrogenase (EC 1.2.1.68): coniferyl aldehyde + H2O + NADP+ = ferulate + NADPH + H+
   note: see R05700 (NADH); natural substrates
   ids: KEGG R05701; MetaCyc RXN-1241; BRENDA BR29423
- vanillin dehydrogenase (EC 1.2.1.67) [Bacillus subtilis subsp. subtilis str. 168 yfmT]; coniferyl-aldehyde dehydrogenase (EC 1.2.1.68): coniferyl aldehyde + H2O + NAD+ = ferulate + NADH + H+
   note: see R05701 (NADP); natural substrates
   ids: KEGG R05700; MetaCyc RXN-1241_WOP; BRENDA BR29423_WOP
- pyruvate synthase (EC 1.2.7.1); 2-oxoacid oxidoreductase (ferredoxin) (EC 1.2.7.11); 3-methyl-2-oxobutanoate dehydrogenase (ferredoxin) (EC 1.2.7.7): pyruvate + CoA + oxidized ferredoxin = acetyl-CoA + CO2 + reduced ferredoxin + 2 H+
   note: natural substrates, generic, protein
   ids: KEGG R01196; MetaCyc PYRUFLAVREDUCT-RXN; BRENDA BR29433
- DELTA14-sterol reductase (EC 1.3.1.70) [Homo sapiens TM7SF2, LBR; Mus musculus Tm7sf2, Lbr; Saccharomyces cerevisiae S288C ERG24; Arabidopsis thaliana FK]: 4,4-dimethyl-5alpha-cholesta-8,24-dien-3beta-ol + NADP+ = 4,4-dimethyl-5alpha-cholesta-8,14,24-trien-3beta-ol + NADPH + H+
   note: This enzyme acts on a range of steroids with a 14(15)-double bond.; natural substrates
   ids: KEGG R05639; MetaCyc RXN66-306; BRENDA BR29447
- cytokinin dehydrogenase (EC 1.5.99.12) [Arabidopsis thaliana CKX1, CKX2, CKX3, CKX4, CKX5, CKX6, CKX7]: N6-dimethylallyladenine + acceptor + H2O = adenine + 3-methylbut-2-enal + reduced acceptor
   note: natural substrates
   ids: KEGG R05708; MetaCyc 1.5.99.12-RXN; SABIO-RK 5304; BRENDA BR29454
- 3'-demethylstaurosporine O-methyltransferase (EC 2.1.1.139): S-adenosyl-L-methionine + 3'-demethylstaurosporine = S-adenosyl-L-homocysteine + staurosporine
   note: natural substrates
   ids: KEGG R05757; MetaCyc 2.1.1.139-RXN; BRENDA BR29466
- (RS)-1-benzyl-1,2,3,4-tetrahydroisoquinoline N-methyltransferase (EC 2.1.1.115); (S)-coclaurine-N-methyltransferase (EC 2.1.1.140): S-adenosyl-L-methionine + (S)-coclaurine = S-adenosyl-L-homocysteine + (S)-N-methylcoclaurine
   note: natural substrates
   ids: KEGG R04692; MetaCyc 2.1.1.140-RXN; BRENDA BR29467
- trans-zeatin O-beta-D-glucosyltransferase (EC 2.4.1.203); cis-zeatin O-beta-D-glucosyltransferase (EC 2.4.1.215): UDP-glucose + cis-zeatin = UDP + O-beta-D-glucosyl-cis-zeatin
   note: natural substrates
   ids: KEGG R07260; MetaCyc RXN-4735; SABIO-RK 8782; BRENDA BR29478
- homospermidine synthase (EC 2.5.1.44): 2 putrescine = sym-homospermidine + NH3 + H+
   note: homospermidine synthase; natural substrates
   ids: KEGG R00018; MetaCyc 2.5.1.44-RXN; BRENDA BR29481
- uroporphyrinogen decarboxylase (EC 4.1.1.37) [Homo sapiens UROD; Mus musculus Urod; Saccharomyces cerevisiae S288C HEM12; Escherichia coli K-12 hemE; Arabidopsis thaliana HEME1, HEME2; Bacillus subtilis subsp. subtilis str. 168 hemE]: uroporphyrinogen III = coproporphyrinogen III + 4 CO2
   note: natural substrates
   ids: KEGG R03197; MetaCyc UROGENDECARBOX-RXN; BRENDA BR296
- cholestenol DELTA-isomerase (EC 5.3.3.5) [Homo sapiens EBP; Mus musculus Ebp; Arabidopsis thaliana At1g20050]: 5alpha-Cholest-7-en-3beta-ol = 5alpha-cholest-8-en-3beta-ol
   note: natural substrates
   ids: KEGG R03353; MetaCyc RXN66-25; BRENDA BR3
- indole-3-glycerol-phosphate synthase (EC 4.1.1.48) [Saccharomyces cerevisiae S288C TRP3; Escherichia coli K-12 trpC; Arabidopsis thaliana IGPS; Bacillus subtilis subsp. subtilis str. 168 trpC]: 1-(2-carboxyphenylamino)-1-deoxy-D-ribulose 5-phosphate = 1-C-(indol-3-yl)glycerol 3-phosphate + CO2 + H2O
   note: natural substrates
   ids: KEGG R03508; MetaCyc IGPSYN-RXN; SABIO-RK 3296; BRENDA BR307
- phosphoenolpyruvate carboxylase (EC 4.1.1.31) [Escherichia coli K-12 ppc; Arabidopsis thaliana PPC1, PPC2, PPC3, PPC4]; phosphoenolpyruvate carboxykinase (diphosphate) (EC 4.1.1.38); phosphoenolpyruvate carboxykinase (ATP) (EC 4.1.1.49) [Saccharomyces cerevisiae S288C PCK1; Escherichia coli K-12 pckA; Arabidopsis thaliana PCK1, PCK2; Bacillus subtilis subsp. subtilis str. 168 pckA]: ATP + oxaloacetate = ADP + phosphoenolpyruvate + CO2
   note: natural substrates
   ids: KEGG R00341; MetaCyc PEPCARBOXYKIN-RXN; SABIO-RK 151; BRENDA BR308
- acetolactate decarboxylase (EC 4.1.1.5) [Bacillus subtilis subsp. subtilis str. 168 alsD]: (2S)-2-hydroxy-2-methyl-3-oxobutanoate = (3R)-3-hydroxybutan-2-one + CO2
   note: natural substrates
   ids: KEGG R02948; MetaCyc ACETOLACTATE-DECARBOXYLASE-RXN; BRENDA BR309,BS1472
- glutamate-1-semialdehyde 2,1-aminomutase (EC 5.4.3.8) [Escherichia coli K-12 hemL; Arabidopsis thaliana GSA1, GSA2; Bacillus subtilis subsp. subtilis str. 168 gsaB, hemL]: L-glutamate 1-semialdehyde = 5-aminolevulinate
   note: multi-step reaction   intermediate [(S)-4,5-diaminopentanoate]; natural substrates, multi-step reaction
   ids: KEGG R02272; MetaCyc GSAAMINOTRANS-RXN; BRENDA BR32
- phosphatidylserine decarboxylase (EC 4.1.1.65) [Homo sapiens PISD; Mus musculus Pisd; Saccharomyces cerevisiae S288C PSD1, PSD2; Escherichia coli K-12 psd; Arabidopsis thaliana PSD1, PSD2, PSD3; Bacillus subtilis subsp. subtilis str. 168 psd]: phosphatidyl-L-serine = phosphatidylethanolamine + CO2
   note: natural substrates
   ids: KEGG R02055; MetaCyc PHOSPHASERDECARB-RXN; SABIO-RK 2072; BRENDA BR326
- isochorismatase (EC 3.3.2.1) [Escherichia coli K-12 entB; Bacillus subtilis subsp. subtilis str. 168 dhbB]: isochorismate + H2O = (2S,3S)-2,3-dihydroxy-2,3-dihydrobenzoate + pyruvate
   note: natural substrates
   ids: KEGG R03037; MetaCyc ISOCHORMAT-RXN; BRENDA BR32614
- IMP dehydrogenase (EC 1.1.1.205) [Homo sapiens IMPDH1, IMPDH2; Mus musculus Impdh1, Impdh2; Saccharomyces cerevisiae S288C IMD1, IMD2, IMD3, IMD4; Escherichia coli K-12 guaB; Arabidopsis thaliana IMPDH, At1g16350; Bacillus subtilis subsp. subtilis str. 168 guaB]: IMP + NAD+ + H2O = XMP + NADH + H+
   note: natural substrates
   ids: KEGG R01130; MetaCyc IMP-DEHYDROG-RXN; SABIO-RK 128; BRENDA BR33666
- tropinone reductase I (EC 1.1.1.206); tropinone reductase II (EC 1.1.1.236); methylecgonone reductase (EC 1.1.1.334): tropine + NADP+ = tropinone + NADPH + H+
   note: pseudotropine forming tropinone reductase; natural substrates
   ids: KEGG R02832,R06734; MetaCyc TROPINE-DEHYDROGENASE-RXN,TROPINONE-REDUCTASE-RXN; SABIO-RK 2698,2773; BRENDA BR33667,BR33679,BS230684,BS230695
- no enzyme assigned; (-)-menthol dehydrogenase (EC 1.1.1.207): (-)-menthol + NADP+ = (-)-menthone + NADPH + H+
   note: natural substrates
   ids: KEGG R02177; MetaCyc --MENTHOL-DEHYDROGENASE-RXN; SABIO-RK 2150; BRENDA BR33668
- no enzyme assigned; (+)-neomenthol dehydrogenase (EC 1.1.1.208) [Arabidopsis thaliana SDR1]: (+)-neomenthol + NADP+ = (-)-menthone + NADPH + H+
   note: natural substrates
   ids: KEGG R02548; MetaCyc +-NEOMENTHOL-DEHYDROGENASE-RXN; SABIO-RK 2463; BRENDA BR33669
- aldose reductase (EC 1.1.1.21) [Homo sapiens AKR1B1; Mus musculus Akr1b7, Akr1b8, Akr1b1; Saccharomyces cerevisiae S288C GRE3]; farnesol dehydrogenase (NADP+) (EC 1.1.1.216) [Homo sapiens AKR1B15]: (2E,6E)-farnesol + NADP+ = (2E,6E)-farnesal + NADPH + H+
   note: natural substrates
   ids: KEGG R03264; MetaCyc FARNESOL-DEHYDROGENASE-RXN; BRENDA BR33672
- anthranilate synthase (EC 4.1.3.27) [Saccharomyces cerevisiae S288C TRP2, TRP3; Escherichia coli K-12 trpE, trpGD; Arabidopsis thaliana ASB1, ASB2, ASA1, ASA2; Bacillus subtilis subsp. subtilis str. 168 pabA, trpE]: chorismate + L-glutamine = anthranilate + pyruvate + L-glutamate
   note: natural substrates
   ids: KEGG R00986; MetaCyc ANTHRANSYN-RXN; SABIO-RK 1280; BRENDA BR3373
- alanine dehydrogenase (EC 1.4.1.1) [Bacillus subtilis subsp. subtilis str. 168 ald]; tryptophan dehydrogenase (EC 1.4.1.19); phenylalanine dehydrogenase (EC 1.4.1.20); L-amino-acid dehydrogenase (EC 1.4.1.5); valine dehydrogenase (NADP+) (EC 1.4.1.8); leucine dehydrogenase (EC 1.4.1.9) [Bacillus subtilis subsp. subtilis str. 168 yqiT]: L-phenylalanine + H2O + NAD+ = phenylpyruvate + NH3 + NADH + H+
   note: natural substrates
   ids: KEGG R00688; MetaCyc PHENYLALANINE-DEHYDROGENASE-RXN; SABIO-RK 1068; BRENDA BR33796
- alanine dehydrogenase (EC 1.4.1.1) [Bacillus subtilis subsp. subtilis str. 168 ald]; phenylalanine dehydrogenase (EC 1.4.1.20); valine dehydrogenase (NAD+) (EC 1.4.1.23); valine dehydrogenase (NADP+) (EC 1.4.1.8); leucine dehydrogenase (EC 1.4.1.9) [Bacillus subtilis subsp. subtilis str. 168 yqiT]: L-leucine + H2O + NAD+ = 4-methyl-2-oxopentanoate + NH3 + NADH + H+
   note: natural substrates
   ids: KEGG R01088; MetaCyc LEUCINE-DEHYDROGENASE-RXN; SABIO-RK 1350; BRENDA BR33798
- sterol 24-C-methyltransferase (EC 2.1.1.41) [Saccharomyces cerevisiae S288C ERG6; Arabidopsis thaliana SMT1]; cycloartenol 24-C-methyltransferase (EC 2.1.1.142); 24-methylenesterol C-methyltransferase (EC 2.1.1.143) [Arabidopsis thaliana SMT2, SMT3]: S-adenosyl-L-methionine + 24-methylenelophenol = S-adenosyl-L-homocysteine + (Z)-24-ethylidenelophenol
   note: natural substrates
   ids: KEGG R05776; MetaCyc 2.1.1.143-RXN; SABIO-RK 5368; BRENDA BR33800
- 4-(cytidine 5'-diphospho)-2-C-methyl-D-erythritol kinase (EC 2.7.1.148) [Escherichia coli K-12 ispE; Arabidopsis thaliana ISPE; Bacillus subtilis subsp. subtilis str. 168 ispE]: ATP + 4-(cytidine 5'-diphospho)-2-C-methyl-D-erythritol = ADP + 2-phospho-4-(cytidine 5'-diphospho)-2-C-methyl-D-erythritol
   note: natural substrates
   ids: KEGG R05634; MetaCyc 2.7.1.148-RXN; BRENDA BR33803
- phosphopyruvate hydratase (EC 4.2.1.11) [Homo sapiens ENO4, ENO1, ENO3, ENO2; Mus musculus Eno4, Eno1, Eno3, Eno2; Saccharomyces cerevisiae S288C ENO1, ENO2, ERR1, ERR2, ERR3; Escherichia coli K-12 eno; Arabidopsis thaliana ENO1, ENO2, ENO3; Bacillus subtilis subsp. subtilis str. 168 eno]: 2-phospho-D-glycerate = phosphoenolpyruvate + H2O
   note: natural substrates
   ids: KEGG R00658; MetaCyc 2PGADEHYDRAT-RXN; SABIO-RK 8; BRENDA BR3384
- fumarate hydratase (EC 4.2.1.2) [Homo sapiens FH; Mus musculus Fh; Saccharomyces cerevisiae S288C FUM1; Escherichia coli K-12 fumA, fumB, fumC, fumD, fumE; Arabidopsis thaliana FUM1, FUM2; Bacillus subtilis subsp. subtilis str. 168 fumC]; (S)-2-methylmalate dehydratase (EC 4.2.1.34): (S)-malate = fumarate + H2O
   note: natural substrates
   ids: KEGG R01082; MetaCyc FUMHYDR-RXN; SABIO-RK 256; BRENDA BR3389
- prephenate dehydratase (EC 4.2.1.51) [Saccharomyces cerevisiae S288C PHA2; Escherichia coli K-12 pheA; Arabidopsis thaliana ADT1, ADT2, ADT6; Bacillus subtilis subsp. subtilis str. 168 pheA]; arogenate dehydratase (EC 4.2.1.91) [Arabidopsis thaliana ADT1, ADT2, ADT3, ADT4, ADT5, ADT6]: prephenate = phenylpyruvate + H2O + CO2
   note: natural substrates
   ids: KEGG R01373; MetaCyc PREPHENATEDEHYDRAT-RXN; SABIO-RK 1575; BRENDA BR3398
- hydroxymandelonitrile lyase (EC 4.1.2.11); (S)-hydroxynitrile lyase (EC 4.1.2.47): (S)-4-Hydroxymandelonitrile = cyanide + 4-hydroxybenzaldehyde
   note: natural substrates
   ids: KEGG R02676; MetaCyc HYDROXYMANDELONITRILE-LYASE-RXN; BRENDA BR342
- ornithine cyclodeaminase (EC 4.3.1.12): L-ornithine = L-proline + NH3
   note: natural substrates
   ids: KEGG R00671; MetaCyc ORNITHINE-CYCLODEAMINASE-RXN; SABIO-RK 1051; BRENDA BR3424
- aspartate ammonia-lyase (EC 4.3.1.1) [Escherichia coli K-12 aspA; Bacillus subtilis subsp. subtilis str. 168 ansB]; tyrosine ammonia-lyase (EC 4.3.1.23); phenylalanine ammonia-lyase (EC 4.3.1.24) [Arabidopsis thaliana PAL1, PAL2, PAL3, PAL4]; phenylalanine/tyrosine ammonia-lyase (EC 4.3.1.25); L-tryptophan ammonia lyase (EC 4.3.1.31): L-phenylalanine = trans-cinnamate + NH3
   note: natural substrates
   ids: KEGG R00697; MetaCyc PHENYLALANINE-AMMONIA-LYASE-RXN; SABIO-RK 1076; BRENDA BR3427
- argininosuccinate lyase (EC 4.3.2.1) [Homo sapiens ASL; Mus musculus Asl; Saccharomyces cerevisiae S288C ARG4; Escherichia coli K-12 argH; Arabidopsis thaliana At5g10920; Bacillus subtilis subsp. subtilis str. 168 argH]; adenylosuccinate lyase (EC 4.3.2.2) [Homo sapiens ADSL; Mus musculus Adsl; Saccharomyces cerevisiae S288C ADE13; Escherichia coli K-12 purB; Bacillus subtilis subsp. subtilis str. 168 purB]: 2-(Nomega-L-arginino)succinate = fumarate + L-arginine
   note: natural substrates
   ids: KEGG R01086; MetaCyc ARGSUCCINLYA-RXN; SABIO-RK 573; BRENDA BR3431
- cystathionine gamma-lyase (EC 4.4.1.1) [Homo sapiens CTH; Mus musculus Cth; Saccharomyces cerevisiae S288C CYS3; Arabidopsis thaliana DES1; Bacillus subtilis subsp. subtilis str. 168 mccB]; cystathionine gamma-synthase (EC 2.5.1.48) [Saccharomyces cerevisiae S288C STR2, YML082W; Escherichia coli K-12 metB]: L-cystathionine + H2O = L-cysteine + 2-oxobutanoate + NH3
   note: multi-step reaction (see R08632+R08637); natural substrates, multi-step reaction
   ids: KEGG R01001; MetaCyc RXN-15130; SABIO-RK 1294; BRENDA BR3435
- fructose-bisphosphate aldolase (EC 4.1.2.13) [Homo sapiens ALDOA, ALDOB, ALDOC; Mus musculus Aldoa, Aldob, Aldoc; Saccharomyces cerevisiae S288C FBA1; Escherichia coli K-12 fbaB, fbaA; Arabidopsis thaliana FBA4, FBA5, FBA6, FBA7, FBA8, FBA1, FBA2, FBA3; Bacillus subtilis subsp. subtilis str. 168 fbaA]; tagatose-bisphosphate aldolase (EC 4.1.2.40) [Escherichia coli K-12 gatY, kbaY]: D-fructose 1,6-bisphosphate = glycerone phosphate + D-glyceraldehyde 3-phosphate
   note: natural substrates
   ids: KEGG R01068,R01070; MetaCyc F16ALDOLASE-RXN; SABIO-RK 1338,3; BRENDA BR344,BS398846
- 1-aminocyclopropane-1-carboxylate synthase (EC 4.4.1.14) [Arabidopsis thaliana ACS11, ACS2, ACS4, ACS5, ACS6, ACS7, ACS8, ACS9]: S-adenosyl-L-methionine = 1-aminocyclopropane-1-carboxylate + methylthioadenosine
   note: natural substrates
   ids: KEGG R00179; MetaCyc 4.4.1.14-RXN; SABIO-RK 732; BRENDA BR3440,BS368525
- cystathionine beta-synthase (EC 4.2.1.22) [Homo sapiens CBS; Mus musculus Cbs; Saccharomyces cerevisiae S288C CYS4]; cystathionine gamma-lyase (EC 4.4.1.1) [Homo sapiens CTH; Mus musculus Cth; Saccharomyces cerevisiae S288C CYS3; Arabidopsis thaliana DES1; Bacillus subtilis subsp. subtilis str. 168 mccB]; cysteine-S-conjugate beta-lyase (EC 4.4.1.13) [Homo sapiens KYAT1, KYAT3; Mus musculus Kyat1, Kyat3; Saccharomyces cerevisiae S288C IRC7, STR3; Escherichia coli K-12 malY, metC; Arabidopsis thaliana At3g57050; Bacillus subtilis subsp. subtilis str. 168 patB, metC]; L-cysteine desulfidase (EC 4.4.1.28) [Escherichia coli K-12 metC; Arabidopsis thaliana LCD]; dimethylpropiothetin dethiomethylase (EC 4.4.1.3); cystathionine gamma-synthase (EC 2.5.1.48) [Saccharomyces cerevisiae S288C STR2, YML082W; Escherichia coli K-12 metB]; mimosinase (EC 3.5.1.61): L-cystathionine + H2O = L-homocysteine + pyruvate + NH3
   note: natural substrates
   ids: KEGG R01286; MetaCyc CYSTATHIONINE-BETA-LYASE-RXN; SABIO-RK 1500,1501; BRENDA BR3446
- cysteine synthase (EC 2.5.1.47) [Saccharomyces cerevisiae S288C MET17, MCY1, HSU1; Escherichia coli K-12 cysK, cysM; Arabidopsis thaliana DES1, CYSC1, CYSD1, CYSD2, OASA1, OASC, OASB; Bacillus subtilis subsp. subtilis str. 168 cysK, ytkP]; L-3-cyanoalanine synthase (EC 4.4.1.9) [Arabidopsis thaliana CYSC1, CYSD1, CYSD2]; thiosulfate sulfurtransferase (EC 2.8.1.1) [Homo sapiens TST; Mus musculus Tst; Saccharomyces cerevisiae S288C RDL2; Escherichia coli K-12 glpE, pspE, ygaP, ynjE; Arabidopsis thaliana STR16, STR18, STR1, STR2]: L-cysteine + hydrogen cyanide = L-3-cyanoalanine + hydrogen sulfide
   note: natural substrates
   ids: KEGG R02846,R03524; MetaCyc L-3-CYANOALANINE-SYNTHASE-RXN; SABIO-RK 3312,8566; BRENDA BR3447
- protoporphyrin ferrochelatase (EC 4.98.1.1) [Homo sapiens FECH; Mus musculus Fech; Saccharomyces cerevisiae S288C HEM15; Escherichia coli K-12 efeB, hemH; Arabidopsis thaliana FC1, FC2; Bacillus subtilis subsp. subtilis str. 168 efeB]; protoporphyrin ferrochelatase (EC 4.99.1.1); coproporphyrin ferrochelatase (EC 4.99.1.9) [Bacillus subtilis subsp. subtilis str. 168 cpfC]: protoheme + 2 H+ = protoporphyrin + Fe2+
   note: natural substrates
   ids: KEGG R00310; MetaCyc PROTOHEMEFERROCHELAT-RXN; SABIO-RK 802; BRENDA BR3454
- dTDP-6-deoxy-L-talose 4-dehydrogenase (NADP+) (EC 1.1.1.134); dTDP-6-deoxy-L-talose 4-dehydrogenase [NAD(P)+] (EC 1.1.1.344): dTDP-6-deoxy-beta-L-talose + NADP+ = dTDP-4-dehydro-beta-L-rhamnose + NADPH + H+
   note: NAD+ (see R10190); natural substrates
   ids: KEGG R02776; MetaCyc 1.1.1.134-RXN,RXN-14184; BRENDA BR36696
- apiose 1-reductase (EC 1.1.1.114); inositol 2-dehydrogenase (EC 1.1.1.18) [Bacillus subtilis subsp. subtilis str. 168 iolG]: myo-inositol + NAD+ = 2,4,6/3,5-pentahydroxycyclohexanone + NADH + H+
   note: natural substrates
   ids: KEGG R01183; MetaCyc MYO-INOSITOL-2-DEHYDROGENASE-RXN; SABIO-RK 1420; BRENDA BR36703,BS187060
- coniferyl-alcohol dehydrogenase (EC 1.1.1.194); cinnamyl-alcohol dehydrogenase (EC 1.1.1.195) [Arabidopsis thaliana CAD1, CAD2, CAD3, CAD4, CAD5, CAD6, CAD7, CAD8, CAD9]; alcohol dehydrogenase (NADP+) (EC 1.1.1.2) [Homo sapiens AKR1A1, AKR7A3; Mus musculus Akr1a1; Saccharomyces cerevisiae S288C ADH6, ADH7, YPR1; Escherichia coli K-12 ahr, dkgA, dkgB, gpr, yahK, yeaE, yqhD]; aryl-alcohol dehydrogenase (EC 1.1.1.90) [Homo sapiens ADH1B, ADH1C]; aryl-alcohol dehydrogenase (NADP+) (EC 1.1.1.91): coniferyl alcohol + NADP+ = coniferyl aldehyde + NADPH + H+
   note: natural substrates
   ids: KEGG R02593; MetaCyc RXN-2602; SABIO-RK 2499; BRENDA BR36707
-  (EC 1.1.1); diacetyl reductase [(S)-acetoin forming] (EC 1.1.1.304); (R,R)-butanediol dehydrogenase (EC 1.1.1.4) [Homo sapiens SORD; Saccharomyces cerevisiae S288C BDH1; Bacillus subtilis subsp. subtilis str. 168 bdhA]; glycerol dehydrogenase (EC 1.1.1.6) [Escherichia coli K-12 gldA]; (S,S)-butanediol dehydrogenase (EC 1.1.1.76); meso-2,3-butandiol dehydrogenase (EC 1.1.1.B20): (2S,3S)-butane-2,3-diol + NAD+ = (S)-acetoin + NADH + H+
   note: natural substrates
   ids: KEGG R03707; MetaCyc RXN-11034,SS-BUTANEDIOL-DEHYDROGENASE-RXN; SABIO-RK 15123; BRENDA BR36721,BS403045
- aspartate-semialdehyde dehydrogenase (EC 1.2.1.11) [Saccharomyces cerevisiae S288C HOM2; Escherichia coli K-12 asd; Bacillus subtilis subsp. subtilis str. 168 asd]: L-aspartate 4-semialdehyde + phosphate + NADP+ = L-4-aspartyl phosphate + NADPH + H+
   note: natural substrates
   ids: KEGG R02291; MetaCyc ASPARTATE-SEMIALDEHYDE-DEHYDROGENASE-RXN; SABIO-RK 2255; BRENDA BR36772
- N-acetyl-gamma-glutamyl-phosphate reductase (EC 1.2.1.38) [Saccharomyces cerevisiae S288C ARG5,6; Escherichia coli K-12 argC; Arabidopsis thaliana At2g19940; Bacillus subtilis subsp. subtilis str. 168 argC]: N-acetyl-L-glutamate 5-semialdehyde + NADP+ + phosphate = N-acetyl-L-glutamyl 5-phosphate + NADPH + H+
   note: natural substrates
   ids: KEGG R03443; MetaCyc N-ACETYLGLUTPREDUCT-RXN; BRENDA BR36780
- glutamate-5-semialdehyde dehydrogenase (EC 1.2.1.41) [Homo sapiens ALDH18A1; Mus musculus Aldh18a1; Saccharomyces cerevisiae S288C PRO2; Escherichia coli K-12 proA; Arabidopsis thaliana P5CSA, P5CSB; Bacillus subtilis subsp. subtilis str. 168 proA]: L-glutamyl 5-phosphate + NADPH + H+ = L-glutamate 5-semialdehyde + phosphate + NADP+
   note: natural substrates
   ids: KEGG R03313; MetaCyc GLUTSEMIALDEHYDROG-RXN; SABIO-RK 3127; BRENDA BR36782
- prephenate dehydrogenase (EC 1.3.1.12) [Escherichia coli K-12 tyrA; Bacillus subtilis subsp. subtilis str. 168 tyrA]; prephenate dehydrogenase (NADP+) (EC 1.3.1.13) [Saccharomyces cerevisiae S288C TYR1]; arogenate dehydrogenase [NAD(P)+] (EC 1.3.1.79): prephenate + NAD+ = 4-hydroxyphenylpyruvate + CO2 + NADH + H+
   note: natural substrates
   ids: KEGG R01728; MetaCyc PREPHENATEDEHYDROG-RXN; SABIO-RK 1839; BRENDA BR36797
- prephenate dehydrogenase (EC 1.3.1.12) [Escherichia coli K-12 tyrA; Bacillus subtilis subsp. subtilis str. 168 tyrA]; prephenate dehydrogenase (NADP+) (EC 1.3.1.13) [Saccharomyces cerevisiae S288C TYR1]; arogenate dehydrogenase (NADP+) (EC 1.3.1.78) [Arabidopsis thaliana TYRAAT1, TYRAAT2]; arogenate dehydrogenase [NAD(P)+] (EC 1.3.1.79): prephenate + NADP+ = 4-hydroxyphenylpyruvate + CO2 + NADPH + H+
   note: natural substrates
   ids: KEGG R01730; MetaCyc PREPHENATE-DEHYDROGENASE-NADP+-RXN; SABIO-RK 1840; BRENDA BR36798
- 4-hydroxy-tetrahydrodipicolinate reductase (EC 1.17.1.8) [Escherichia coli K-12 dapB; Arabidopsis thaliana DAPB1, DAPB2; Bacillus subtilis subsp. subtilis str. 168 dapB]: (S)-2,3,4,5-tetrahydropyridine-2,6-dicarboxylate + NADP+ + H2O = (2S,4S)-4-hydroxy-2,3,4,5-tetrahydrodipicolinate + NADPH + H+
   note: NAD+ (see R04198); Studies of the enzyme from the bacterium |FRAME: TAX-562| have shown that the enzyme accepts |FRAME: CPD-14443| and not |FRAME: 2-3-DIHYDRODIPICOLINATE| as originally thought |CITS: [20503968]|.; natural substrates
   ids: KEGG R04199; MetaCyc RXN-14014; BRENDA BR36807
- 4-hydroxy-tetrahydrodipicolinate reductase (EC 1.17.1.8) [Escherichia coli K-12 dapB; Arabidopsis thaliana DAPB1, DAPB2; Bacillus subtilis subsp. subtilis str. 168 dapB]: (S)-2,3,4,5-tetrahydropyridine-2,6-dicarboxylate + NAD+ + H2O = (2S,4S)-4-hydroxy-2,3,4,5-tetrahydrodipicolinate + NADH + H+
   note: NADP+ (see R04199); Studies of the enzyme from the bacterium |FRAME: TAX-562| have shown that the enzyme accepts |FRAME: CPD-14443| and not |FRAME: 2-3-DIHYDRODIPICOLINATE| as originally thought |CITS: [20503968]|.; natural substrates
   ids: KEGG R04198; MetaCyc RXN-14014_WOP; BRENDA BR36807_WOP
- 2,3-dihydro-2,3-dihydroxybenzoate dehydrogenase (EC 1.3.1.28) [Escherichia coli K-12 entA; Bacillus subtilis subsp. subtilis str. 168 dhbA]: (2S,3S)-2,3-dihydro-2,3-dihydroxybenzoate + NAD+ = 2,3-dihydroxybenzoate + NADH + H+
   note: natural substrates
   ids: KEGG R01505; MetaCyc DHBDEHYD-RXN; BRENDA BR36809
- prephenate dehydrogenase (EC 1.3.1.12) [Escherichia coli K-12 tyrA; Bacillus subtilis subsp. subtilis str. 168 tyrA]; arogenate dehydrogenase (EC 1.3.1.43); arogenate dehydrogenase (NADP+) (EC 1.3.1.78) [Arabidopsis thaliana TYRAAT1, TYRAAT2]; arogenate dehydrogenase [NAD(P)+] (EC 1.3.1.79): L-arogenate + NAD+ = L-tyrosine + NADH + CO2 + H+
   note: NADP+ (ec 1.3.1.79, see R00733); natural substrates
   ids: KEGG R00732; MetaCyc CYCLOHEXADIENYL-DEHYDROGENASE-RXN,RXN-14476_WOP; SABIO-RK 1095; BRENDA BR36825
- 2'-hydroxyisoflavone reductase (EC 1.3.1.45); 2'-hydroxydaidzein reductase (EC 1.3.1.51): vestitone + NADP+ = 2'-hydroxyformononetin + NADPH + H+
   note: isoflavone reductase; natural substrates
   ids: KEGG R06562; MetaCyc RXN-3562; BRENDA BR36827
- DELTA24(241)-sterol reductase (EC 1.3.1.71) [Saccharomyces cerevisiae S288C ERG4]; DELTA24-sterol reductase (EC 1.3.1.72) [Homo sapiens DHCR24; Mus musculus Dhcr24; Arabidopsis thaliana DIM]: ergosterol + NADP+ = ergosta-5,7,22,24(241)-tetraen-3beta-ol + NADPH + H+
   note: natural substrates
   ids: KEGG R05641; MetaCyc 1.3.1.71-RXN; BRENDA BR36833,BS370945
- coproporphyrinogen oxidase (EC 1.3.3.3) [Homo sapiens CPOX; Mus musculus Cpox; Saccharomyces cerevisiae S288C HEM13; Escherichia coli K-12 hemF; Arabidopsis thaliana CPX1, CPX2]: coproporphyrinogen III + O2 + 2 H+ = protoporphyrinogen-IX + 2 CO2 + 2 H2O
   note: multi-step reaction; natural substrates, multi-step reaction
   ids: KEGG R03220; MetaCyc RXN0-1461; BRENDA BR36839
- protoporphyrinogen oxidase (EC 1.3.3.4) [Homo sapiens PPOX; Mus musculus Ppox; Saccharomyces cerevisiae S288C HEM14; Arabidopsis thaliana PPOX2, PPOX1]: protoporphyrinogen IX + 3 O2 = protoporphyrin IX + 3 H2O2
   note: multi-step reaction; natural substrates, multi-step reaction
   ids: KEGG R03222; MetaCyc PROTOPORGENOXI-RXN; SABIO-RK 12850; BRENDA BR36840
- bilirubin oxidase (EC 1.3.3.5) [Bacillus subtilis subsp. subtilis str. 168 cotA]; laccase (EC 1.10.3.2) [Arabidopsis thaliana LAC10, LAC11, LAC12, LAC13, LAC14, TT10, LAC16, LAC17, LAC1, LAC2, LAC3, IRX12; Bacillus subtilis subsp. subtilis str. 168 cotA]: 2 bilirubin + O2 = 2 biliverdin + 2 H2O
   note: natural substrates
   ids: KEGG R02394; MetaCyc BILIRUBIN-OXIDASE-RXN; SABIO-RK 2335; BRENDA BR36841
- tetrahydroberberine oxidase (EC 1.3.3.8): (S)-tetrahydroberberine + 2 O2 + H+ = berberine + 2 H2O2
   note: multi-step reaction; natural substrates, multi-step reaction
   ids: KEGG R02880; MetaCyc TETRAHYDROBERBERINE-OXIDASE-RXN; BRENDA BR36844
- glutamate synthase (NADPH) (EC 1.4.1.13) [Escherichia coli K-12 gltB, gltD; Bacillus subtilis subsp. subtilis str. 168 gltA, gltB]; glutamate synthase (NAD(P)H) (EC 1.4.1.B5): 2 L-glutamate + NADP+ = L-glutamine + 2-oxoglutarate + NADPH + H+
   note: two-step reaction (see R00256+R00248); natural substrates
   ids: KEGG R00114; MetaCyc GLUTAMATESYN-RXN; SABIO-RK 694; BRENDA BR36861
- glutamate synthase (NADPH) (EC 1.4.1.13) [Escherichia coli K-12 gltB, gltD; Bacillus subtilis subsp. subtilis str. 168 gltA, gltB]; glutamate synthase (NADH) (EC 1.4.1.14) [Saccharomyces cerevisiae S288C GLT1; Arabidopsis thaliana GLT1]: 2 L-glutamate + NAD+ = L-glutamine + 2-oxoglutarate + NADH + H+
   note: natural substrates
   ids: KEGG R00093; MetaCyc GLUTAMATE-SYNTHASE-NADH-RXN; SABIO-RK 675; BRENDA BR36862